Causal activity model. Organism: Mus musculus.

1. activity of Bbs10 [mutant phenotype: PMID 36700052]
   occurs in: photoreceptor cell [PMID 36700052]
   is causally upstream of or within negative regulation of neuron apoptotic process [mutant phenotype: PMID 36700052]
2. activity of Bbs10 [mutant phenotype: PMID 36700052]
   is causally upstream of or within response to light stimulus [mutant phenotype: PMID 36700052]
3. activity of Bbs10 [mutant phenotype: PMID 36700052]
   is causally upstream of or within visual perception [mutant phenotype: PMID 36700052]
4. activity of Bbs10 [mutant phenotype: PMID 36700052]
   is causally upstream of or within retina development in camera-type eye [mutant phenotype: PMID 36700052]
5. activity of Bbs10 [mutant phenotype: PMID 36700052]
   is causally upstream of or within photoreceptor cell differentiation [mutant phenotype: PMID 36700052]

Gene products: Bbs10

Model: Bbs10 mouse PMID:36700052